oxalate degradation VI

Organisms with evidence: Arabidopsis thaliana, Saccharomyces cerevisiae
Source: PlantCyc 17.0

Identifier: PWY-7985
Pathway class: Oxalate Degradation
Expected taxonomic range: Eukaryota; Bacteria
References: PMID 22447686, 16514014, 15862089, 4288975, 24291261

Summary:
Oxalate is the most oxidized two-carbon compound. It is made in high concentrations by some plants and fungi and can reach high micromolar concentrations in soil. Oxalate is toxic to mammals but is metabolized by many bacteria and plants by various pathways. In high concentrations, it causes death in humans and animals because of its corrosive effects, while smaller amounts can cause various pathological disorders, including hyperoxaluria, calcium oxalate stones, pyridoxine deficiency, and even renal failure. In oxalate-accumulating plants, calcium oxalate crystal accumulation occurs in specialized idioblast cells. The crystals are thought to deter herbivore feeding [PMID 16514014] and may also serve a role in regulating free calcium levels [PMID 15862089]. EC 6.2.1.8, oxalate—CoA ligase, the key enzyme in this pathway, was originally reported from extracts of seeds from peas [PMID 13705596, 16655888] and eventually also from lupin, pumpkin and wheat germ [PMID 4288975]. The AAE3 gene that encodes the enzyme in Arabidopsis thaliana was discovered many years later. Assays with several carboxylic and fatty acids yielded very low activity, indicating that the enzyme is highly specific for oxalate. Two mutant strains were shown to have three-fold higher levels of oxalate compared with the wild type and to have reduced and delayed germination, indicating that the enzyme is required in Arabidopsis for oxalate degradation [PMID 22447686]. Studies of the orthologous enzyme from yeast suggested that the enzyme catalyzes the first step in an oxalate degradation pathway. Since no other oxalate degrading enzymes such as EC 4.1.1.2, oxalate decarboxylase, or EC 1.2.3.4, oxalate oxidase, have been found in yeast, the AAE3-dependent pathway of oxalate degradation may be the sole pathway of degrading oxalate to CO2 in yeast [PMID 24291261].

Steps:
1. coenzyme A + oxalate + ATP => oxalyl-CoA + pyrophosphate + AMP (EC 6.2.1.8; OXALATE--COA-LIGASE-RXN)
   enzyme: oxalate--CoA ligase [Arabidopsis thaliana], encoded by AAE3 (AT3G48990); located in cytosol; evidence: PMID 22447686, 4288975. Note: EC 6.2.1.8, oxalate—CoA ligase, has been originally reported from extracts of seeds from peas [PMID 13705596, 16655888] and eventually also lupin, pumpkin and wheat germ. The partially purified enzyme from pea seeds was shown to produce AMP. Oxalate was by far the most active substrate, with glyoxylate, formate, glycolate, acetate, oxaloacetate, malate and succinate showing about 20-25% of that activity. Mg2+ was the most effective metal cofactor, with Co2+ being a close second. The pH optimum between pH 7.4 and 7.9. The AAE3 gene that encodes the enzyme in Arabidopsis thaliana was discovered many years later. Analysis of AAE3 expression suggested that it is coregulated with genes involved in the glyoxylate pathway. A full-length cDNA was obtained by RT-PCR and expressed as a His fusion protein in Escherichia coli, and the recombinant protein was purified to homogeneity. When tested against 10 carboxylic acids, the enzyme showed high activity only with oxalate. Assays with several fatty acids also yielded very low activity, indicating that the enzyme is highly specific for oxalate. GFP-AAE3 fusion proteins showed that the enzyme is localized in the cytosol. Two mutant strains were shown to have three-fold higher levels of oxalate compared with the wild type and to have reduced and delayed germination, indicating that the enzyme is required in Arabidopsis for oxalate degradation.
2. H+ + oxalyl-CoA => CO2 + formyl-CoA (EC 4.1.1.8; OXALYL-COA-DECARBOXYLASE-RXN)
   no enzyme is linked to this step in the database
3. H2O + formyl-CoA => H+ + formate + coenzyme A (EC 3.1.2.10; FORMYL-COA-HYDROLASE-RXN)
   no enzyme is linked to this step in the database
4. formate + NAD+ <=> CO2 + NADH (EC 1.17.1.9; 1.2.1.2-RXN)
   enzyme: formate dehydrogenase [Arabidopsis thaliana], encoded by FDH1 (AT5G14780); evidence: PMID 11074273, 16232936. Note: EC 1.17.1.9, formate dehydrogenase, has been purified and partially characterized from a variety of plant tissues, and was initially suggested to be a mitochondrial matrix enzyme. However, when the enzyme was partially purified and characterized from Arabidopsis thaliana, the N-terminal region of the enzyme indicated that it is targeted to both chloroplasts and mitochondria. The FDH1 gene, which encodes the enzyme in Arabidopsis thaliana, was found by homology searches using sequences from potato, barley and rice. A cDNA was cloned and expressed in Escherichia coli, and assays performed with cell extracts confirmed formate dehydrogenase activity. Three independent transgenic plant lines, homozygous and with a single transgene copy, were generated and investigated. FDH activity in the transgenic plants was much higher (3–5 fold) than that in WT plants. Under normal growth conditions, all three transgenic lines showed the same phenotype as WT plants. However, in the presnece of formate concentration that was severely toxic to WT plants, the transgenic lines showed no retardation.

Genes (2): AAE3, FDH1
